A lipid-related gene of Macaca mulatta (LIPID MAPS Proteome Database).

The entry described above is GPX4, glutathione peroxidase 4 (Macaca mulatta).